Reaction: H2O + Dabcyl-KEALFQGPPQFE-Edans <-> GPPQFE-Edans + Dabcyl-KEALFQ (SABIO-RK)

Coxsackievirus B3: picornain 3C (EC 3.4.22.28), P03313, Q5UEA2. Source: α-Ketoamides as Broad- Spectrum Inhibitors of Coronavirus and Enterovirus Replication: Structure-Based Design, Synthesis, and Activity Assessment (PMID 32045235).
  - H2O + Dabcyl-KEALFQGPPQFE-Edans => Dabcyl-KEALFQ + GPPQFE-Edans; inhibited by (S)-N-Benzyl-3-((S)-2-cinnamamido-3-phenylpropanamido)-2-oxo-4-((S)-2-oxopyrrolidin-3-yl)butanamide
  - Dabcyl-KEALFQGPPQFE-Edans + H2O => GPPQFE-Edans + Dabcyl-KEALFQ; inhibited by (S)-N-Benzyl-3-((S)-2-cinnamamido-3-(4-fluorophenyl)-propanamido)-2-oxo-4-((S)-2-oxopyrrolidin-3-yl)butanamide
  - H2O + Dabcyl-KEALFQGPPQFE-Edans => GPPQFE-Edans + Dabcyl-KEALFQ; inhibited by (S)-N-((S)-4-(Benzylamino)-3,4-dioxo-1-((S)-2-oxopyrrolidin-3-yl)butan-2-yl)-2-cinnamamidopent-4-ynamide
  - Dabcyl-KEALFQGPPQFE-Edans + H2O => GPPQFE-Edans + Dabcyl-KEALFQ; inhibited by (3S)-N-Benzyl-3-[[(2S)-3-cyclohexyl-2-[[(E)-3-phenylprop-2-enoyl]amino]propanoyl]amino]-2-oxo-4-[(3S)-2-oxopyrrolidin-3-yl]butanamide
  - H2O + Dabcyl-KEALFQGPPQFE-Edans => GPPQFE-Edans + Dabcyl-KEALFQ; inhibited by (S)-N-Butyl-3-((S)-2-cinnamamido-3-phenylpropanamido)-2-oxo-4-((S)-2-oxopyrrolidin-3-yl)butanamide
  - Dabcyl-KEALFQGPPQFE-Edans + H2O => Dabcyl-KEALFQ + GPPQFE-Edans; inhibited by N-((S)-1-(((S)-4-(Benzylamino)-3,4-dioxo-1-((S)-2-oxopyrrolidin-3-yl)butan-2-yl)amino)-1-oxo-3-phenylpropan-2-yl)benzofuran-2-carboxamide
  - H2O + Dabcyl-KEALFQGPPQFE-Edans => Dabcyl-KEALFQ + GPPQFE-Edans; inhibited by N-((S)-1-(((S)-4-(Benzylamino)-3,4-dioxo-1-((S)-2-oxopyrrolidin-3-yl)butan-2-yl)amino)-1-oxo-3-phenylpropan-2-yl)benzo[b]thiophene-2-carboxamide
Coxsackievirus B3: picornain 3C (EC 3.4.22.28), Q5UEA2, P03313. Source: α-Ketoamides as Broad- Spectrum Inhibitors of Coronavirus and Enterovirus Replication: Structure-Based Design, Synthesis, and Activity Assessment (PMID 32045235).
  - H2O + Dabcyl-KEALFQGPPQFE-Edans => Dabcyl-KEALFQ + GPPQFE-Edans; inhibited by (S)-N-((S)-4-(Benzylamino)-3,4-dioxo-1-((S)-2-oxopyrrolidin-3-yl)butan-2-yl)-2-cinnamamido-4-methylpentanamide
  - H2O + Dabcyl-KEALFQGPPQFE-Edans => Dabcyl-KEALFQ + GPPQFE-Edans; inhibited by (S)-N-((S)-4-(Benzylamino)-3,4-dioxo-1-((S)-2-oxopyrrolidin-3-yl)butan-2-yl)-2-cinnamamidohexanamide
  - Dabcyl-KEALFQGPPQFE-Edans + H2O => Dabcyl-KEALFQ + GPPQFE-Edans; inhibited by (S)-N-Benzyl-3-((S)-2-cinnamamido-2-cyclopropylacetamido)-2-oxo-4-((S)-2-oxopyrrolidin-3-yl)butanamide
  - Dabcyl-KEALFQGPPQFE-Edans + H2O => Dabcyl-KEALFQ + GPPQFE-Edans; inhibited by (S)-N-Benzyl-3-((S)-2-cinnamamido-3-cyclopropylpropanamido)-2-oxo-4-((S)-2-oxopyrrolidin-3-yl)butanamide
  - Dabcyl-KEALFQGPPQFE-Edans + H2O => Dabcyl-KEALFQ + GPPQFE-Edans; inhibited by (S)-N-Benzyl-3-((S)-2-cinnamamido-3-cyclobutylpropanamido)-2-oxo-4-((S)-2-oxopyrrolidin-3-yl)butanamide
  - H2O + Dabcyl-KEALFQGPPQFE-Edans => Dabcyl-KEALFQ + GPPQFE-Edans; inhibited by (S)-N-Benzyl-3-((S)-2-cinnamamido-3-cyclopentylpropanamido)-2-oxo-4-((S)-2-oxopyrrolidin-3-yl)butanamide
  - Dabcyl-KEALFQGPPQFE-Edans + H2O => Dabcyl-KEALFQ + GPPQFE-Edans; inhibited by (S)-N-(tert-Butyl)-3-((S)-2-cinnamamido-3-phenylpropanamido)-2-oxo-4-((S)-2-oxopyrrolidin-3-yl)butanamide
  - H2O + Dabcyl-KEALFQGPPQFE-Edans => Dabcyl-KEALFQ + GPPQFE-Edans; inhibited by (S)-N-((S)-4-(Isobutylamino)-3,4-dioxo-1-((S)-2-oxopyrrolidin-3-yl)butan-2-yl)-2-cinnamamido-4-methylpentanamide
  - H2O + Dabcyl-KEALFQGPPQFE-Edans => GPPQFE-Edans + Dabcyl-KEALFQ; inhibited by Methyl 2-((S)-3-((S)-2-cinnamamido-3-phenylpropanamido)-2-oxo-4-((S)-2-oxopyrrolidin-3-yl)butanamido)acetate
  - Dabcyl-KEALFQGPPQFE-Edans + H2O => GPPQFE-Edans + Dabcyl-KEALFQ; inhibited by (S)-N-Benzyl-2-oxo-4-((S)-2-oxopyrrolidin-3-yl)-3-((S)-3-phenyl-2-(3-phenylpropanamido)propanamido)butanamide
  - H2O + Dabcyl-KEALFQGPPQFE-Edans => GPPQFE-Edans + Dabcyl-KEALFQ; inhibited by N-((S)-1-(((S)-4-(Benzylamino)-3,4-dioxo-1-((S)-2-oxopyrrolidin-3-yl)butan-2-yl)amino)-1-oxo-3-phenylpropan-2-yl)-2,3-dihydrobenzo[b][1,4]dioxine-6-carboxamide
  - Dabcyl-KEALFQGPPQFE-Edans + H2O => GPPQFE-Edans + Dabcyl-KEALFQ; inhibited by N-((S)-1-(((S)-4-(Benzylamino)-3,4-dioxo-1-((S)-2-oxopyrrolidin-3-yl)butan-2-yl)amino)-1-oxo-3-phenylpropan-2-yl)-2,3-dihydrobenzo[b][1,4]dioxine-5-carboxamide
  - Dabcyl-KEALFQGPPQFE-Edans + H2O => GPPQFE-Edans + Dabcyl-KEALFQ; inhibited by N-((S)-1-(((S)-4-(Benzylamino)-3,4-dioxo-1-((S)-2-oxopyrrolidin-3-yl)butan-2-yl)amino)-1-oxo-3-phenylpropan-2-yl)-6-bromoimidazo[1,2-a]pyridine-2-carboxamide
Enterovirus A71: picornain 3C (EC 3.4.22.28), F6KTB0. Source: α-Ketoamides as Broad- Spectrum Inhibitors of Coronavirus and Enterovirus Replication: Structure-Based Design, Synthesis, and Activity Assessment (PMID 32045235).
  - H2O + Dabcyl-KEALFQGPPQFE-Edans => GPPQFE-Edans + Dabcyl-KEALFQ; inhibited by (S)-N-Benzyl-3-((S)-2-cinnamamido-3-phenylpropanamido)-2-oxo-4-((S)-2-oxopyrrolidin-3-yl)butanamide
  - H2O + Dabcyl-KEALFQGPPQFE-Edans => Dabcyl-KEALFQ + GPPQFE-Edans; inhibited by (S)-N-Benzyl-3-((S)-2-cinnamamido-3-(4-fluorophenyl)-propanamido)-2-oxo-4-((S)-2-oxopyrrolidin-3-yl)butanamide
  - H2O + Dabcyl-KEALFQGPPQFE-Edans => GPPQFE-Edans + Dabcyl-KEALFQ; inhibited by (S)-N-((S)-4-(Benzylamino)-3,4-dioxo-1-((S)-2-oxopyrrolidin-3-yl)butan-2-yl)-2-cinnamamido-4-methylpentanamide
  - Dabcyl-KEALFQGPPQFE-Edans + H2O => GPPQFE-Edans + Dabcyl-KEALFQ; inhibited by (S)-N-((S)-4-(Benzylamino)-3,4-dioxo-1-((S)-2-oxopyrrolidin-3-yl)butan-2-yl)-2-cinnamamidohexanamide
  - Dabcyl-KEALFQGPPQFE-Edans + H2O => Dabcyl-KEALFQ + GPPQFE-Edans; inhibited by (S)-N-((S)-4-(Benzylamino)-3,4-dioxo-1-((S)-2-oxopyrrolidin-3-yl)butan-2-yl)-2-cinnamamidopent-4-ynamide
  - H2O + Dabcyl-KEALFQGPPQFE-Edans => GPPQFE-Edans + Dabcyl-KEALFQ; inhibited by (3S)-N-Benzyl-3-[[(2S)-3-cyclohexyl-2-[[(E)-3-phenylprop-2-enoyl]amino]propanoyl]amino]-2-oxo-4-[(3S)-2-oxopyrrolidin-3-yl]butanamide
  - Dabcyl-KEALFQGPPQFE-Edans + H2O => GPPQFE-Edans + Dabcyl-KEALFQ; inhibited by (S)-N-Benzyl-3-((S)-2-cinnamamido-3-cyclopropylpropanamido)-2-oxo-4-((S)-2-oxopyrrolidin-3-yl)butanamide
  - Dabcyl-KEALFQGPPQFE-Edans + H2O => GPPQFE-Edans + Dabcyl-KEALFQ; inhibited by (S)-N-Benzyl-3-((S)-2-cinnamamido-3-cyclobutylpropanamido)-2-oxo-4-((S)-2-oxopyrrolidin-3-yl)butanamide
  - Dabcyl-KEALFQGPPQFE-Edans + H2O => GPPQFE-Edans + Dabcyl-KEALFQ; inhibited by (S)-N-Benzyl-3-((S)-2-cinnamamido-3-cyclopentylpropanamido)-2-oxo-4-((S)-2-oxopyrrolidin-3-yl)butanamide
  - H2O + Dabcyl-KEALFQGPPQFE-Edans => GPPQFE-Edans + Dabcyl-KEALFQ; inhibited by (S)-N-Butyl-3-((S)-2-cinnamamido-3-phenylpropanamido)-2-oxo-4-((S)-2-oxopyrrolidin-3-yl)butanamide
  - H2O + Dabcyl-KEALFQGPPQFE-Edans => GPPQFE-Edans + Dabcyl-KEALFQ; inhibited by (S)-N-(tert-Butyl)-3-((S)-2-cinnamamido-3-phenylpropanamido)-2-oxo-4-((S)-2-oxopyrrolidin-3-yl)butanamide
  - H2O + Dabcyl-KEALFQGPPQFE-Edans => Dabcyl-KEALFQ + GPPQFE-Edans; inhibited by (S)-N-((S)-4-(Isobutylamino)-3,4-dioxo-1-((S)-2-oxopyrrolidin-3-yl)butan-2-yl)-2-cinnamamido-4-methylpentanamide
  - H2O + Dabcyl-KEALFQGPPQFE-Edans => Dabcyl-KEALFQ + GPPQFE-Edans; inhibited by Methyl 2-((S)-3-((S)-2-cinnamamido-3-phenylpropanamido)-2-oxo-4-((S)-2-oxopyrrolidin-3-yl)butanamido)acetate
  - H2O + Dabcyl-KEALFQGPPQFE-Edans => Dabcyl-KEALFQ + GPPQFE-Edans; inhibited by (S)-N-Benzyl-2-oxo-4-((S)-2-oxopyrrolidin-3-yl)-3-((S)-3-phenyl-2-(3-phenylpropanamido)propanamido)butanamide
  - Dabcyl-KEALFQGPPQFE-Edans + H2O => GPPQFE-Edans + Dabcyl-KEALFQ; inhibited by N-((S)-1-(((S)-4-(Benzylamino)-3,4-dioxo-1-((S)-2-oxopyrrolidin-3-yl)butan-2-yl)amino)-1-oxo-3-phenylpropan-2-yl)-2,3-dihydrobenzo[b][1,4]dioxine-6-carboxamide
  - Dabcyl-KEALFQGPPQFE-Edans + H2O => Dabcyl-KEALFQ + GPPQFE-Edans; inhibited by N-((S)-1-(((S)-4-(Benzylamino)-3,4-dioxo-1-((S)-2-oxopyrrolidin-3-yl)butan-2-yl)amino)-1-oxo-3-phenylpropan-2-yl)-2,3-dihydrobenzo[b][1,4]dioxine-5-carboxamide
  - H2O + Dabcyl-KEALFQGPPQFE-Edans => Dabcyl-KEALFQ + GPPQFE-Edans; inhibited by N-((S)-1-(((S)-4-(Benzylamino)-3,4-dioxo-1-((S)-2-oxopyrrolidin-3-yl)butan-2-yl)amino)-1-oxo-3-phenylpropan-2-yl)benzofuran-2-carboxamide